hypothetical protein (PA4917)

Organism: Pseudomonas aeruginosa PAO1
Location: Cytoplasmic
General function: biosynthetic process
Specific function: catalytic activity